A compound

[Properties]
* Formula: C40H52O3
* Exact mass: 580.3916
* Mol weight: 580.84

[Reactions]
* 3'-Hydroxyechinenone + 2 Reduced acceptor + 2 Oxygen <=> this compound + 2 Acceptor + 3 H2O (R07566, EC 1.14.99.64)
* 3-Hydroxyechinenone + 2 Reduced acceptor + 2 Oxygen <=> this compound + 2 Acceptor + 3 H2O (R07567, EC 1.14.99.63)
* Canthaxanthin + 2 Reduced ferredoxin + H+ + Oxygen <=> this compound + 2 Oxidized ferredoxin + H2O (R07568, EC 1.14.15.24)
* this compound + 2 Reduced ferredoxin + H+ + Oxygen <=> Astaxanthin + 2 Oxidized ferredoxin + H2O (R07572, EC 1.14.15.24)

[Pathways]
* Carotenoid biosynthesis (map00906)
* Metabolic pathways (map01100)
* Biosynthesis of secondary metabolites (map01110)

[Modules]
* Astaxanthin biosynthesis, beta-carotene => astaxanthin (M01044)

[Classification]
* Lipids > PR  Prenol lipids > PR01 Isoprenoids > PR0107 C40 isoprenoids (tetraterpenes)

The compound described above: Phoenicoxanthin
KEGG compound C15967
Also called: Adonirubin

[Cross-references]
* PubChem: 47205280
* ChEBI: 80216
* LIPIDMAPS: LMPR01070096
* J-GLOBAL: J652.203C
